Relations between molecules in a Saccharomyces cerevisiae pathway from KEGG.
These relations were computed from reaction records, so a cited paper may support only one of the underlying steps.

- Each of C26-CoA, phytosphingosine is consumed under control of LAG1.
- palmitoyl-CoA is used to produce coenzyme A [PMID 9344464, 9691089, 11356169, 11790793, 14517221, 14711372 and 7 more]; 3-dehydrosphinganine.
- sphingosine is used to produce sphingosine 1-phosphate [PMID 10751414, 10802064, 10947957].
- sphinganine is used to produce N-acylsphinganine, coenzyme A, phytosphingosine; sphinganine 1-phosphate [PMID 10751414, 10802064, 10947957].
- sphinganine 1-phosphate is used to produce sphinganine [PMID 12411432, 12815058]; O-phosphoethanolamine, hexadecanal [PMID 11018465, 18558101].
- L-serine is used to produce 3-dehydrosphinganine, coenzyme A.
- 3-dehydrosphinganine is used to produce sphinganine.
- acyl-CoA is used to produce coenzyme A [PMID 4721607, 8049197, 8241273, 8407899, 9212163, 9461603 and 35 more]; N-acylsphinganine.
- Each of C26-CoA, phytosphingosine is used to produce N-acylphytosphingosine, coenzyme A.
- N-acylsphinganine is used to produce N-acylphytosphingosine.
- N-acylphytosphingosine is used to produce fatty acid; phytosphingosine [PMID 11356846].
- fatty acid is used to produce N-acylsphinganine.
- sphingosine 1-phosphate is used to produce O-phosphoethanolamine, trans-hexadec-2-enal [PMID 11018465, 18558101].
- LAG1 controls production of N-acylphytosphingosine, coenzyme A.
- palmitoyl-CoA reacts with L-serine.
- sphinganine reacts with acyl-CoA, fatty acid.
- C26-CoA reacts with phytosphingosine.

Genes (1): LAG1
Small molecules (17): 3-dehydrosphinganine; C26-CoA; L-serine; N-acylphytosphingosine; N-acylsphinganine; O-phosphoethanolamine; acyl-CoA; coenzyme A; fatty acid; hexadecanal; palmitoyl-CoA; phytosphingosine; sphinganine; sphinganine 1-phosphate; sphingosine; sphingosine 1-phosphate; trans-hexadec-2-enal

Pathway: Sphingolipid metabolism
Linked maps: Glycine, serine and threonine metabolism; Glycosphingolipid biosynthesis - ganglio series; Glycosphingolipid biosynthesis - globo series; Glycosphingolipid biosynthesis - lacto and neolacto series; Glycosphingolipid biosynthesis - neo-lactoseries